A drug

## Properties
- Formula: C22H31NO3. HCl
- Exact mass: 393.2071
- Mol weight: 393.95

## Efficacy
- Antispasmodic, Muscarinic acetylcholine receptor antagonist

## Targets
- CHRM1
- CHRM2
- CHRM3

## Pathways of the targets
- Calcium signaling pathway (hsa04020)
- Neuroactive ligand-receptor interaction (hsa04080)
- Cholinergic synapse (hsa04725)
- Salivary secretion (hsa04970)
- Gastric acid secretion (hsa04971)
- Pancreatic secretion (hsa04972)

## Interactions
- Drug interaction

## Class
- Neuropsychiatric agent
- DG01491  Muscarinic cholinergic receptor antagonist

The drug described above: Esoxybutynin chloride (USAN)
KEGG drug D04057

## Classification
- Drug groups > Neuropsychiatric agent > DG01491  Muscarinic cholinergic receptor antagonist
- Target-based classification of drugs > G Protein-coupled receptors > Rhodopsin family > Acetylcholine (muscarinic) > CHRM1
- Target-based classification of drugs > G Protein-coupled receptors > Rhodopsin family > Acetylcholine (muscarinic) > CHRM2
- Target-based classification of drugs > G Protein-coupled receptors > Rhodopsin family > Acetylcholine (muscarinic) > CHRM3

## Comment
- Treats overactive bladder symptoms of urgency, frequency and urinary incontinence

## Cross-references
- CAS: 230949-16-3
- PubChem: 47206016
- LigandBox: D04057
